SynGO synapse annotation of Wnt3a
GO-CAM causal activity model. Organism: Mus musculus.
Rationale: Fig.2: "Wnt3a release induced by tetanic stimulations" - "Tetanic stimulations also caused significant decreases of stimulated/non-stimulated ratios of the staining area (0.52 ± 0.06) and decreases of the number (0.74 ± 0.04) and the size (0.67 ± 0.05) of Wnt3a puncta (Fig. 2, k-m). These results strongly suggest that LTP-inducing tetanic stimulations led to a decrease of Wnt3a amount at synapses. Because the decrease of Wnt3a was observed immediately after tetanus, they were most likely due to the release of Wnt3a rather than other more time-consuming processes such as protein degradation." Fig.4: "Inhibition of Wnt signaling impaired LTP" - "To specifically antagonize Wnt3a, hippocampal slices were incubated for 2 h before LTP induction with anti-Wnt3a antibodies, which is known to neutralize Wnt3a activities in vitro (R & D Systems). Compared with purified nonspecific IgG controls, anti-Wnt3a antibodies (1 μg/ml) significantly impaired LTP (Fig. 4, c and d)." Fig.5: "Activation of Wnt signaling enhanced LTP" - "We found that, compared with control treatments without Wnt3A, pre-incubation of hippocampal slices with Wnt3a (200 ng/ml) potentiated LTP (Fig. 5c).". Experimental description: - "Hippocampal slices (400 μm) were prepared from 3-4-week mice..." - Species of recombinant Wnt3a used in Fig.5 is not stated in the paper.

Annotated activities:
1. activity of Wnt3a [confocal microscopy, field potential recording, immunodetection assay, over expression analysis, pharmacological assay: PMID 16501258]
   part of: modulation of chemical synaptic transmission (occurs in glutamatergic synapse (part of hippocampal formation)) [PMID 16501258]

Gene products: Wnt3a